Possible Homo sapiens genes, matched automatically to the figure's text: ELK1, SRF, GRB2, GSK3B, CTNNB1, APC

Caption: The possible signaling pathways of hsa-miRNA-122-3p and hsa-miRNA-200a-5p enriched by the KEGG pathway analyses. The genes with yellow backgrounds are the target genes of hsa-miRNA-122-3p and hsa-miRNA-200a-5p.
Paper: Different Exosomal microRNA Profile in Aquaporin-4 Antibody Positive Neuromyelitis Optica Spectrum Disorders. Chen Chen, et al. Front Immunol. 2020;11:1064. PMC7274160, Figure 4
Pathway figure: Possible signaling pathways of hsa-miRNA-122-3p and hsa-miRNA-200a-5p enriched by the KEGG pathway analyses
